Ligand: PIK3CA
Organism: Homo sapiens
Protein name: Phosphatidylinositol 4,5-bisphosphate 3-kinase catalytic subunit alpha isoform

Receptors in cell-cell communication lists:
1. IFNAR1 (Interferon alpha/beta receptor 1): listed by Cellinker (via LIANA)
2. IFNAR2 (Interferon alpha/beta receptor 2): listed by Cellinker (via LIANA)